2-amino-5,6-dihydro-6-methyl-4H-1,3-thiazine
Homo sapiens, Comparative Toxicogenomics Database, MeSH C093124

Interactions in context:
- 2-amino-5,6-dihydro-6-methyl-4H-1,3-thiazine inhibits the reaction [[IL1B protein co-treated with IFNG protein] results in increased expression of BAX mRNA] (PMID 10532951)
- 2-amino-5,6-dihydro-6-methyl-4H-1,3-thiazine inhibits the reaction [[IL1B protein co-treated with IFNG protein] results in increased abundance of Nitrites] (PMID 10532951)

Effects on cell and tissue processes:
- 2-amino-5,6-dihydro-6-methyl-4H-1,3-thiazine inhibits the reaction [[IL1B protein co-treated with IFNG protein] results in increased positive regulation of apoptotic DNA fragmentation], in Heart Ventricles, Myocytes, Cardiac, Cells, Cultured (PMID 10532951)
